A drug

[Properties]
* Formula: (C18H31O2)2. Ca
* Exact mass: 598.4274
* Mol weight: 598.9531

[Efficacy]
* Food additive (veterinary), Supplement (calcium)

The drug described above: Calcium linoleate (JAN)
KEGG drug D01928

[Cross-references]
* CAS: 19704-83-7
* PubChem: 7848990
* ChEBI: 31343
* LigandBox: D01928
* NIKKAJI: J52.180I
